MNXR114142: very-long-chain (3R)-3-hydroxyacyl-CoA hydro-lyase

Reaction: Very-long-chain trans-2,3-dehydroacyl-CoA (MNXM163004) + H2O (WATER) = Very-long-chain (3R)-3-hydroxyacyl-CoA (MNXM163603)
Not balanced or not checked.
Compounds:
- Very-long-chain trans-2,3-dehydroacyl-CoA (MNXM163004; keggC:C20879), C26H41N7O17P3S*, charge 0, SMILES [*]CC/C=C/C(=O)SCCNC(=O)CCNC(=O)[C@H](O)C(C)(C)COP(=O)(O)OP(=O)(O)OC[C@H]1O[C@@H](N2C=NC3=C2N=CN=C3N)[C@H](O)[C@@H]1OP(=O)(O)O
- H2O (WATER; mnx:WATER), H2O, charge 0, SMILES [H]O[H]
- Very-long-chain (3R)-3-hydroxyacyl-CoA (MNXM163603; keggC:C20878), C26H43N7O18P3S*, charge 0, SMILES [*]CC[C@@H](O)CC(=O)SCCNC(=O)CCNC(=O)[C@H](O)C(C)(C)COP(=O)(O)OP(=O)(O)OC[C@H]1O[C@@H](N2C=NC3=C2N=CN=C3N)[C@H](O)[C@@H]1OP(=O)(O)O
EC numbers: 4.2.1.-; 4.2.1.134 (very-long-chain (3R)-3-hydroxyacyl-CoA dehydratase)

The same reaction in each source database:
- KEGG R10827 (very-long-chain (3R)-3-hydroxyacyl-CoA hydro-lyase): Very-long-chain (3R)-3-hydroxyacyl-CoA <=> Very-long-chain trans-2,3-dehydroacyl-CoA + H2O
- MetaCyc RXN-11750: a very-long-chain (3R)-3-hydroxyacyl-CoA => a very-long-chain (2E)-2-enoyl-CoA + H2O
- ModelSEED rxn22097 (very-long-chain 3-hydroxyacyl-CoA dehydratase; RXN-11750.c): Very-Long-Chain-3-Hydroxyacyl-CoAs = H2O + Very-Long-Chain-Trans-23-Dehydroacyl-CoA
- ModelSEED rxn22101 (very-long-chain 3-hydroxyacyl-CoA dehydratase; RXN-11750.r): Very-Long-Chain-3-Hydroxyacyl-CoAs = H2O + Very-Long-Chain-Trans-23-Dehydroacyl-CoA
